profenamine
Equus caballus, Comparative Toxicogenomics Database, MeSH C084820

Profenamine results in decreased activity of protein:
- BCHE (PMID 18656440)

Effects on cell and tissue processes:
- profenamine results in decreased cholinesterase activity, in Plasma (PMID 32795450)
